EC 3.2.1.28: alpha,alpha-trehalase (BRENDA) (part 6 of 11)
Reaction: alpha,alpha-trehalose + H2O = beta-D-glucose + alpha-D-glucose

Function (continued):
- evolution (in trehalose metabolism, direct trehalose-hydrolyzing enzymes are known as trehalases, which are reported for bacteria, archaea, and eukaryotes, and are classified into glycoside hydrolase 37 (GH37), GH65, and GH15 families according to the Carbohydrate-Active enZyme (CAZy) database. The catalytic domains (CDs) of these enzymes commonly share (alpha/alpha)6-barrel structures and have two amino acid residues, Asp and/or Glu, that function as catalytic residues in an inverting mechanism. Rhodothermus trehalase belongs to the G37 family (clan GH-G). Glu and Tyr residues (EY residues) are conserved in all GH37 trehalases except for Nostoc TreH (SF) and Rhodothermus TreH (RY). Saccharomyces cerevisiae enzyme Ath1 belongs to the glycoside hydrolase family 37, GH37); Saccharomyces cerevisiae [Sakaguchi 2020]
- evolution (in trehalose metabolism, direct trehalose-hydrolyzing enzymes are known as trehalases, which are reported for bacteria, archaea, and eukaryotes, and are classified into glycoside hydrolase 37 (GH37), GH65, and GH15 families according to the Carbohydrate-Active enZyme (CAZy) database. The catalytic domains (CDs) of these enzymes commonly share (alpha/alpha)6-barrel structures and have two amino acid residues, Asp and/or Glu, that function as catalytic residues in an inverting mechanism. The trehalase from thermoacidophilic euryarchaeon Thermoplasma volcanium belongs to the G15 family (clan GH-L)); Thermoplasma volcanium [Sakaguchi 2020]
- evolution (in trehalose metabolism, direct trehalose-hydrolyzing enzymes are known as trehalases, which are reported for bacteria, archaea, and eukaryotes, and are classified into glycoside hydrolase 37 (GH37), GH65, and GH15 families according to the Carbohydrate-Active enZyme (CAZy) database. The catalytic domains (CDs) of these enzymes commonly share (alpha/alpha)6-barrel structures and have two amino acid residues, Asp and/or Glu, that function as catalytic residues in an inverting mechanism. Thermoacidophilic euryarchaeon Thermoplasma acidophilum trehalase belongs to the G15 family (clan GH-L)); Thermoplasma acidophilum, Sulfolobus acidocaldarius [Sakaguchi 2020]
- evolution (in trehalose metabolism, direct trehalose-hydrolyzing enzymes are known as trehalases, which are reported for bacteria, archaea, and eukaryotes, and are classified into glycoside hydrolase 37 (GH37), GH65, and GH15 families according to the carbohydrate-active enZyme (CAZy) database. The catalytic domains (CDs) of these enzymes commonly share (alpha/alpha)6-barrel structures and have two amino acid residues, Asp and/or Glu, that function as catalytic residues in an inverting mechanism. Saccharomyces cerevisiae trehalases belong to the G37 family (clan GH-G). Glu and Tyr residues (EY residues) are conserved in all GH37 trehalases except for Nostoc TreH (SF) and Rhodothermus TreH (RY)); Saccharomyces cerevisiae [Sakaguchi 2020]
- evolution (isozymes Nth1 and Nth2 are highly similar with one another (71% amino acid identity), indicating that these enzymes are most probably the result of the whole genome duplication event); Nakaseomyces glabratus [Van Ende 2021]
- malfunction (deletion of TPS1 reveals Ath1pdependent trehalose mobilization. Deletion of the ATH1 gene in Saccharomyces cerevisiae prevents growth on trehalose. Ath1 gene-deleted yeast cells lack the ability to grow on trehalose as a carbon source. The Ath1 gene-defective strain also accumulates increased levels of cellular trehalose, leading to an increase in tolerance of adverse conditions such as dehydration, freezing, and toxic levels of ethanol. Disruption of the yeast ATH1 gene confers better survival after dehydration, freezing, and ethanol shock); Saccharomyces cerevisiae [Sakaguchi 2020]
- malfunction (disruption of the Candida albicans ATC1 gene encoding the cell-linked acid trehalase decreases hypha formation and infectivity without affecting resistance to oxidative stress. In addition, atc1 null mutants display strongly reduced pathogenicity in a systemic murine model, suggesting that Atc1 plays some roles in dimorphism, infectivity, stress resistance, and virulence); Candida albicans [Sakaguchi 2020]
- malfunction (enhanced trehalose production improves growth of Escherichia coli under osmotic stress); Escherichia coli [Sakaguchi 2020]
- malfunction (knockdown of trehalase leads to a loss of the lamina and a smaller medulla in optic lobe); Drosophila melanogaster [Chen 2014]
- malfunction (loss of treA significantly reduces its cell invasion capacity and colonization of the bladder in a murine model of urinary tract infection); Escherichia coli [Pavanelo 2018]
- malfunction (spores deficient in trehalase are less sensitive to heat stress in a very early stage of germination); Aspergillus niger [Svanstroem 2013]
- malfunction (trehalase deletion mutant (treA) has increased tolerance to thermal stress and produces less biofilm than the wild type B. pseudomallei K96243 strain. The DELTAtreA mutant has reduced ability to survive in macrophages); Burkholderia pseudomallei [Vanaporn 2017]
- metabolism (different functions of the insect soluble and membrane-bound trehalase genes in chitin biosynthesis, overview); Spodoptera exigua [Chen 2010]
- metabolism (in mycobacteria (and the related corynebacteria), trehalose has attracted particular attention because of its incorporation into cell wall mycolic acids, which are involved in pathogenesis and immune system evasion); Mycobacterium tuberculosis, Mycolicibacterium smegmatis [Sakaguchi 2020]
- metabolism (the enzyme catalyzes the last step in the trehalose metabolism and is the key enzyme controlling the pathway in response to water conditions); Nostoc punctiforme [Yoshida 2009]
- physiological function (diapause hormone stimulates expression of both soluble trehalase and integral membrane trehalase. The amount of treh-2 mRNA is approximately 1000fold higher than that of treh-1 mRNA. Trehalase activity enhanced by diapause hormone in developing ovaries is mostly induced by treh-2 protein depending on the transcriptional level); Bombyx mori [Kamei 2011]
- physiological function (intracellular trehalase activity is required for development, germination and heat-stress resistance of Aspergillus niger conidia); Aspergillus niger [Svanstroem 2013]
- physiological function (isozyme Ath1 is required for growth on extracellular trehalose as a carbon source. Ath1 is present at the extracellular side of the cells and hydrolyzes trehalose in the surrounding medium after which glucose is taken up by the glucose transporters. Trehalase plays only a minor role in the virulence of Candida glabrata in a mouse systemic infection model); Nakaseomyces glabratus [Van Ende 2021]
- physiological function (role for Nth2p in the mobilization of intracellular trehalose during salt-stress recovery, overview); Saccharomyces cerevisiae [Garre 2009b]
- physiological function (the ATC1 gene encodes a cell wall-linked acid trehalase required for growth on trehalose in Candida albicans. Trehalase hydrolyzes trehalose to produce two glucose molecules. Atc1 is localized in the cell wall and is required to hydrolyze exogenous trehalose as a carbon source for growth); Candida albicans [Sakaguchi 2020]
- physiological function (the enzyme takes part in the insect carbohydrate metabolism associated with the reproductive process); Rhodnius prolixus [Santos 2012]
- physiological function (the enzyme trehalase is involved in energy metabolism and controlling trehalose, the main blood sugar of insects, levels in cells); Nilaparvata lugens [Gu 2009]
- physiological function (treA gene is needed for optimal production of type 1 fimbriae in ExPEC strain MT78); Escherichia coli [Pavanelo 2018]
- physiological function (trehalase function is central in carbon partitioning and energy homeostasis regulation); Ralstonia solanacearum, Apis mellifera, Spodoptera frugiperda, Escherichia coli, Neurospora crassa, Xanthomonas campestris, Enterobacter sp., Drosophila melanogaster, Erwinia amylovora, Homo sapiens, Nicotiana tabacum, Medicago truncatula, Physcomitrium patens, Caenorhabditis elegans, Laccaria bicolor, Neurospora tetrasperma, Aspergillus nidulans, Metarhizium acridum, Glycine max, Candida albicans, Arabidopsis thaliana, Metarhizium anisopliae, Spodoptera exigua, Rattus norvegicus, Mus musculus, Saccharomyces cerevisiae [Barraza 2013]
- physiological function (trehalase hydrolyzes trehalose to produce two glucose molecules); Aspergillus nidulans, Neurospora crassa, Escherichia coli, Nostoc sp., Rhodothermus sp., Thermoplasma volcanium, Saccharomyces cerevisiae, Mycobacterium tuberculosis, Mycolicibacterium smegmatis, Thermoplasma acidophilum [Sakaguchi 2020]
- physiological function (trehalase hydrolyzes trehalose to produce two glucose molecules, trehalase catalyzes trehalose degradation in the thermoacidophilic Crenarchaeon. Two trehalose-hydrolyzing enzymes from Sulfolobus acidocaldarius exhibit distinct activities and affinities toward trehalose); Sulfolobus acidocaldarius [Sakaguchi 2020]
- physiological function (trehalase hydrolyzes trehalose to produce two glucose molecules. Enzyme Nth1 activity is regulated at posttranslational levels. Nth1 activity is regulated through cAMP-dependent phosphorylation within 14-3-3 binding motifs, followed by 14-3-3 dimeric protein binding and Ca2+ binding within EF-hand-like motifs. Thus, phosphorylated Nth1 (pNth1) exhibits its activity at neutral pH (pH optimum of 7.0)); Saccharomyces cerevisiae [Sakaguchi 2020]
- physiological function (trehalase hydrolyzes trehalose to produce two glucose molecules. Protective role of trehalose during heat stress in Saccharomyces cerevisiae, trehalose protective mechanism. Ath1 may have a role in degrading external trehalose during stress recover; during stress, trehalose synthesized in cytosol is transported to the outside through Agt1 to protect the external face of lipid bilayer, when cells return to non-stress conditions, the trehalose is degraded by Ath1); Saccharomyces cerevisiae [Sakaguchi 2020]
- physiological function (trehalase hydrolyzes trehalose to produce two glucose molecules. Secretion of the acid trehalase encoded by the CgATH1 gene allows trehalose fermentation by Candida glabrata); Nakaseomyces glabratus [Sakaguchi 2020]
- physiological function (trehalase hydrolyzes trehalose to produce two glucose molecules. Trehalase, Ntc1 is not involved in Candida albicans pathogenicity but is required for the physiological mobilization of endogenous trehalose); Candida albicans [Sakaguchi 2020]
- physiological function (trehalase is an indispensable component of insect hemolymph that plays important role in energy metabolism and stress resistance); Helicoverpa armigera [Ai 2018b]
- physiological function (trehalase plays a role in macrophage colonization and virulence of Burkholderia pseudomallei in insect and mammalian hosts); Burkholderia pseudomallei [Vanaporn 2017]
- physiological function (trehalase plays a role in neuroepithelial stem cell maintenance and differentiation during Drosophila optic lobe development. Trehalase is essential for lamina and medulla development and suppresses the differentiation of neuroepithelial cells); Drosophila melanogaster [Chen 2014]
- physiological function (trehalase plays only a minor role in the virulence of Candida glabrata in a mouse systemic infection model); Nakaseomyces glabratus [Van Ende 2021]
- physiological function trehalase is an indispensable component of insect hemolymph that plays important role in energy metabolism and stress resistance; Helicoverpa armigera [Ai 2018a]

Expression:
- no induction by 20-hydroxyecdysone of the membrane-bound trehalase isozyme encoded by gene NlTre2; Nilaparvata lugens [Gu 2009]
- down-regulated (after a challenge of starvation, the intestinal Hl-Tre mRNA levels are observed to be first decreased and partially recovered thereafter); Holothuria leucospilota [Huo 2018]
- down-regulated (in embryonic and larval stages, the transcript levels of Hl-Tre decreases during embryonic development and increases after the pentactula stage); Holothuria leucospilota [Huo 2018]
- up-regulated (20-hydroxyecdysone induces the soluble trehalase isozyme encoded by gene NlTre1); Nilaparvata lugens [Gu 2009]
- up-regulated (after a challenge of starvation, the intestinal Hl-Tre mRNA levels are observed to be first decreased and partially recovered thereafter); Holothuria leucospilota [Huo 2018]
- up-regulated (diapause hormone stimulates expression of both soluble trehalase and integral membrane trehalase. The amount of treh-2 mRNA is approximately 1000fold higher than that of treh-1 mRNA. Trehalase activity enhanced by diapause hormone in developing ovaries is mostly induced by treh-2 protein depending on the transcriptional level); Bombyx mori [Kamei 2011]
- up-regulated (enhanced production of trehalose in Escherichia coli by homologous expression of otsBA in the presence of the trehalase inhibitor, validamycin A, at high osmolarity); Escherichia coli [Sakaguchi 2020]
- up-regulated (enhanced trehalose production improves growth of Escherichia coli under osmotic stress); Escherichia coli [Sakaguchi 2020]
- up-regulated (in embryonic and larval stages, the transcript levels of Hl-Tre decreases during embryonic development and increases after the pentactula stage); Holothuria leucospilota [Huo 2018]
- up-regulated (the enzyme expression is highest at day 7 after blood meal); Rhodnius prolixus [Santos 2012]

Localisation:
- Ath1 possesses a transmembrane domain. Existence of a secretion sequence in Ath1; Saccharomyces cerevisiae [He 2009]
- Escherichia coli can grow on trehalose as their sole source of carbon at either high or low osmolarities. Trehalose is transferred into the periplasm through the transmembrane protein LamB, which alternatively helps in transferring trehalose from the periplasm to outside the cells under high osmolarity; Escherichia coli [Sakaguchi 2020]
- NlTre-1 contains trehalase signature motifs; Nilaparvata lugens [Gu 2009]
- NlTre-2 contains trehalase signature motifs; Nilaparvata lugens [Gu 2009]
- Nth1 amino acid sequence contains neither a transmembrane domain nor a signal sequence; Nakaseomyces glabratus [Van Ende 2021]
- Nth2 amino acid sequence contains neither a transmembrane domain nor a signal sequence; Nakaseomyces glabratus [Van Ende 2021]
- bound to particulate fraction; Rhodotorula mucilaginosa [Mansure 1992]
- immunohistochemic localization study of isozyme SfTre1; Spodoptera frugiperda [Silva 2009]
- isozyme Ath1 is predicted to contain one transmembrane (TM) domain at the N-terminus (between positions 83 and 103). The orthologous N-terminus and TM domain of ScAth1 confers the extracellular localization. Ath1 is not anchored to the cell membrane but is rather present in the periplasmic space or in the cell wall; Nakaseomyces glabratus [Van Ende 2021]
- brush border; Sus scrofa, Oryctolagus cuniculus [Yoneyama 1987, Morin 1987]
- brush border (trehalase accounts for 0.1% and 0.3% of total brush-border membrane protein of intestine and kidney, respectively); Oryctolagus cuniculus [Galand 1984]
- cell surface (Ath1); Saccharomyces cerevisiae [He 2009]
- cell surface (acid trehalase); Saccharomyces cerevisiae [Parrou 2005]
- cell surface (apical, anchored by a glycosylphosphatidylinositol-anchor, isozyme type 2); Bombyx mori [Mitsumasu 2005]
- cell surface (tightly packed); Rhizopus microsporus var. rhizopodiformis [de Aquino 2005]
- cell wall; Amanita muscaria, Schizosaccharomyces pombe, Candida albicans [Wisser 2000, Vicente-Soler 2007, Pedreno 2007, Sakaguchi 2020]
- cell wall (bound to); Candida albicans [Pedreno 2004]
- cell wall (bound, orientated to the periplasmic space/ extracellular side); Nakaseomyces glabratus [Van Ende 2021]
- cell wall (elevated activity in resting cells or in cultures growing on trehalose or glycerol); Candida albicans [Sanchez-Fresneda 2009]
- cytoplasm; Escherichia coli, Erwinia amylovora, Nakaseomyces glabratus [Horlacher 1996, Barraza 2013, Sakaguchi 2020, Van Ende 2021]
- cytoplasm (TreF. TreF can be exported to the periplasm where it is present in a misfolded and inactive form); Escherichia coli [Uhland 2000]
- cytosol; Saccharomyces cerevisiae, Mycolicibacterium smegmatis, Trichocladium griseum [Jules 2008, Carroll 2007, Cardello 1994, Maicas 2016, Sakaguchi 2020]
- cytosol (high activity in exponential growth phase, regardless of the carbon source); Candida albicans [Sanchez-Fresneda 2009]
- cytosol (isozyme type 1); Bombyx mori [Mitsumasu 2005]
- cytosol (neutral trehalase); Saccharomyces cerevisiae [Parrou 2005]
- cytosol (soluble-bound isozyme SeTre-2); Spodoptera exigua [Chen 2010]
- extracellular; Blastobotrys adeninivorans, Trichocladium griseum, Lentinula edodes, Amanita muscaria, Mycothermus thermophilus, Nakaseomyces glabratus [Buettner 1992, Zimmermann 1990, Murata 2001, Wisser 2000, Kadowaki 1996b, Lucio-Eterovic 2005b, Van Ende 2021]
- extracellular (acid trehalase); Thermochaetoides thermophila, Mycothermus thermophilus, [Humicola] grisea var. thermoidea, Saccharomyces cerevisiae [Lucio-Eterovic 2005a, Parrou 2005]
- extracellular (intracellular and extracellular enzyme); Mycothermus thermophilus [Kadowaki 1996a]
- extracellular (the enzyme is secreted); Nakaseomyces glabratus [Sakaguchi 2020]
- intracellular; Lobosphaera sp., Mycothermus thermophilus, Trichocladium griseum [Nakano 1994, Kadowaki 1996b, Lucio-Eterovic 2005b]
- intracellular (intracellular and extracellular enzyme); Mycothermus thermophilus [Kadowaki 1996a]
- intracellular (neutral trehalase); Thermochaetoides thermophila, Mycothermus thermophilus, [Humicola] grisea var. thermoidea [Lucio-Eterovic 2005a]
- intracellular (the internal trehalase can be separated into a cell wall-bound and a soluble intracellular fraction); Blastobotrys adeninivorans [Buettner 1992]
- lysosome (intestinal and muscle acid acid trehalases); Ascaris suum [Dmitryjuk 2005]
- membrane; Tenebrio molitor, Spodoptera frugiperda, Musca domestica, Diatraea saccharalis, Spodoptera exigua, Bombyx mori, Rhodnius prolixus [Silva 2006, Tang 2008, Kamei 2011, Santos 2012]
- membrane (NlTre2, contains a putative transmembrane domain); Nilaparvata lugens [Gu 2009]
- membrane (about 10%); Spodoptera frugiperda [Silva 2004]
- membrane (bound, isozyme SfTre2); Spodoptera frugiperda [Silva 2009]
- membrane (cell surface, the isozyme type 2 contains one transmembrane segment and lacks the omega site); Bombyx mori [Mitsumasu 2005]
- membrane (isoform Treh2); Spodoptera litura [Zou 2013]
- membrane (membrane-bound isozyme SeTre-2); Spodoptera exigua [Chen 2010]
- membrane (the acid trehalase contains either a transmembrane segment or a signal sequence at the N-terminus); Saccharomyces cerevisiae [Parrou 2005]
- mitochondrion (alkaline trehalase); Ascaris suum [Dmitryjuk 2005]
- periplasm; Escherichia coli, Rhodothermus marinus, Xanthomonas campestris, Enterobacter sp., Drosophila melanogaster, Enterobacter cloacae, Rhodothermus sp., Saccharomyces cerevisiae, Nakaseomyces glabratus [Repoila 1991, Martins 2006, Jorge 2007, Jorge 2008, Kosciow 2014, Barraza 2013, Drikic 2018, Adhav 2019, Pavanelo 2018, Sakaguchi 2020, Van Ende 2021]
- periplasm (TreA. TrA can fold into the active conformation in its nonnative cellular compartment, the cytoplasm, after removal of its signal sequence); Escherichia coli [Uhland 2000]
- periplasm (at high osmolarity a periplasmic trehalase is induced); Escherichia coli [Horlacher 1996]
- plasma membrane; Arabidopsis thaliana [Frison 2007]
- soluble; Tenebrio molitor, Spodoptera frugiperda, Musca domestica, Diatraea saccharalis, Bombyx mori, Spodoptera litura [Silva 2006, Kamei 2011, Zou 2013, Gomez 2013]
- soluble (NlTre1, the soluble trehalase isozyme accounts for the majority of total trehalase activity); Nilaparvata lugens [Gu 2009]
- soluble (about 90%); Spodoptera frugiperda [Silva 2004]
- soluble (isozyme SfTre1); Spodoptera frugiperda [Silva 2009]
- vacuole; Saccharomyces cerevisiae, Candida albicans [Mittenbuehler 1988, Mittenbuehler 1991, Alizadeh 1996, Barraza 2013, Maicas 2016]
- vacuole (Ath1); Saccharomyces cerevisiae [He 2009]
- vacuole (Ath1 is suggested to be located in vacuoles or at the surface of the cell); Saccharomyces cerevisiae [Sakaguchi 2020]

References:
[Mittenbuehler 1988] Mittenbuehler, K.; Holzer, H. Purification and characterization of acid trehalase from the yeast suc2 mutant [published erratum appears in J Biol Chem 1988 Nov 5; 263(31):16512] (1988), J. Biol. Chem., 263, 8537-8543.
[Yoneyama 1987] Yoneyama, Y. Purification and properties of detergent-solubilized pig kidney trehalase (1987), Arch. Biochem. Biophys., 255, 168-175.
[Morin 1987] Morin, P.R.; Potier, M. Intestinal and renal origin of trehalase activity in rabbit amniotic fluid (1987), Biochim. Biophys. Acta, 923, 371-380.
[Galand 1984] Galand, G. Purification and characterization of kidney and intestinal brush-border membrane trehalases from the rabbit (1984), Biochim. Biophys. Acta, 789, 10-19.
[Kadowaki 1996a] Kadowaki, M.K.; de Lourdes Polizeli, M.; Terenzi, H.F.; Jorge, J.A. Characterization of trehalase activities from the thermophilic fungus Scytalidium thermophilum (1996), Biochim. Biophys. Acta, 1291, 199-205.
[Mansure 1992] Mansure, J.J.; Silva, J.T.; Panek, A.D. Characterization of trehalase in Rhodotorula rubra (1992), Biochem. Int., 28, 693-700.
[Buettner 1992] Buettner, R.; Birnbaum, D. Purification and characterization of trehalase from the yeast Arxula adeninivorans (1992), Zentralbl. Mikrobiol., 147, 291-296.
[Repoila 1991] Repoila, F.; Gutierrez, C. Osmotic induction of the periplasmic trehalase in Escherichia coli K12: characterization of the treA gene promoter (1991), Mol. Microbiol., 5, 747-755.
[Mittenbuehler 1991] Mittenbuehler, K.; Holzer, H. Characterization of different forms of yeast acid trehalase in the secretory pathway (1991), Arch. Microbiol., 155, 217-220.
[Alizadeh 1996] Alizadeh, P.; Klionsky, D.J. Purification and biochemical characterization of the ATH1 gene product vacuolar acid trehalase, from Saccharomyces cerevisiae (1996), FEBS Lett., 391, 273-278.
[Zimmermann 1990] Zimmermann, A.L.S.; Terenzi, H.F.; Jorge, J.A. Purification and properties of an extracellular conidial trehalase from Humicola grisea var. thermoidea (1990), Biochim. Biophys. Acta, 1036, 41-46.
[Horlacher 1996] Horlacher, R.; Uhland, K.; Klein, W.; Ehrmann, M.; Boos, W. Characterization of a cytoplasmic trehalase of Escherichia coli (1996), J. Bacteriol., 178, 6250-6257.
[Nakano 1994] Nakano, H.; Moriwaki, M.; Washino, T.; Kino, T.; Yoshizumi, H.; Kitahara, S. Purification and some properties of a trehalase from a green alga, Lobosphaera sp. (1994), Biosci. Biotechnol. Biochem., 58, 1430-1434.
[Uhland 2000] Uhland, K.; Mondigler, M.; Spiess, C.; Prinz, W.; Ehrmann, M. Determinants of translocation and folding of TreF, a trehalase of Escherichia coli (2000), J. Biol. Chem., 275, 23439-23445.
[Murata 2001] Murata, M.; Nagai, M.; Takao, M.; Suzuki, A.; Sakai, T.; Terashita, T. Purification and characterization of an extracellular acid trehalase from Lentinula edodes (2001), Mycoscience, 42, 479-482.
[Wisser 2000] Wisser, G.; Guttenberger, M.; Hampp, R.; Nehls, U. Identification and characterization of an extracellular acid trehalase from the ectomycorrhizal fungus Amanita muscaria (2000), New Phytol., 146, 169-175.
[Lucio-Eterovic 2005a] Lucio-Eterovic, A.K.B.; Jorge, J.A.; Polizeli, M.de L.T.M.; Terenzi, H.F. Biochemical characterisation of the trehalase of thermophilic fungi: an enzyme with mixed properties of neutral and acid trehalase (2005), Biochim. Biophys. Acta, 1723, 201-207.
[Silva 2006] Silva, M.C.P.; Terra, W.R.; Ferreira, C. Absorption of toxic beta-glucosides produced by plants and their effects on tissue trehalase from insects (2006), Comp. Biochem. Physiol. B, 143, 367-373.
[Martins 2006] Martins, A.S.; Peixoto, D.; Paiva, L.M.C.; Panek, A.D.; Paiva, C.L.A. A simple method for obtaining reusable reactors containing immobilized trehalase: characterization of a crude trehalase preparation immobilized on chitin particles (2006), Enzyme Microb. Technol., 38, 486-492.
[de Aquino 2005] de Aquino, A.C.M.; Peixoto-Nogueira, S.C.; Jorge, J.A.; Terenzi, H.F.; Polizeli, M.de L. Characterization of an acid trehalase produced by the thermotolerant fungus Rhizopus microsporus var. rhizopodiformis: biochemical properties and immunochemical localisation (2005), FEMS Microbiol. Lett., 251, 169-175.
[Parrou 2005] Parrou, J.L.; Jules, M.; Beltran, G.; Francois, J. Acid trehalase in yeasts and filamentous fungi: localization, regulation and physiological function (2005), FEMS Yeast Res., 5, 503-511.
[Dmitryjuk 2005] Dmitryjuk, M.; Zoltowska, K.; Lopienska-Biernat, E. The properties of trehalose hydrolyzing enzymes from tissues extracts of Ascaris suum (Nematoda) (2005), Helminthologia, 42, 15-20.
[Silva 2004] Silva, M.C.P.; Terra, W.R.; Ferreira, C. The role of carboxyl, guanidine and imidazole groups in catalysis by a midgut trehalase purified from an insect larvae (2004), Insect Biochem. Mol. Biol., 34, 1089-1099.
[Mitsumasu 2005] Mitsumasu, K.; Azuma, M.; Niimi, T.; Yamashita, O.; Yaginuma, T. Membran-penetrating trehalase from silkworm Bombyx mori. Molecular cloning and localization in larval midgut (2005), Insect Mol. Biol., 14, 501-508.
[Pedreno 2004] Pedreno, Y.; Maicas, S.; Arguelles, J.C.; Sentandreu, R.; Valentin, E. The ATC1 gene encodes a cell wall-linked acid trehalase required for growth on trehalose in Candida albicans (2004), J. Biol. Chem., 279, 40852-40860.
[Jules 2008] Jules, M.; Beltran, G.; Francois, J.; Parrou, J.L. New insights into trehalose metabolism by Saccharomyces cerevisiae: NTH2 encodes a functional cytosolic trehalase, and deletion of TPS1 reveals Ath1p-dependent trehalose mobilization (2008), Appl. Environ. Microbiol., 74, 605-614.
[Jorge 2007] Jorge, C.D.; Sampaio, M.M.; Hreggvidsson, G.O.; Kristjanson, J.K.; Santos, H. A highly thermostable trehalase from the thermophilic bacterium Rhodothermus marinus (2007), Extremophiles, 11, 115-122.
[Carroll 2007] Carroll, J.D.; Pastuszak, I.; Edavana, V.K.; Pan, Y.T.; Elbein, A.D. A novel trehalase from Mycobacterium smegmatis - purification, properties, requirements (2007), FEBS J., 274, 1701-1714.
[Frison 2007] Frison, M.; Parrou, J.L.; Guillaumot, D.; Masquelier, D.; Francois, J.; Chaumont, F.; Batoko, H. The Arabidopsis thaliana trehalase is a plasma membrane-bound enzyme with extracellular activity (2007), FEBS Lett., 581, 4010-4016.
[Jorge 2008] Jorge, C.D.; Fonseca, L.L.; Boos, W.; Santos, H. Role of periplasmic trehalase in uptake of trehalose by the thermophilic bacterium Rhodothermus marinus (2008), J. Bacteriol., 190, 1871-1878.
[Vicente-Soler 2007] Vicente-Soler, J.; Soto, T.; Madrid, M.; Nunez, A.; Cansado, J.; Gacto, M. Solubilization and characterization of a cell wall-bound trehalase from ascospores of the fission yeast Schizosaccharomyces pombe (2007), Microbiol. Res., 164, 304-311.
[Pedreno 2007] Pedreno, Y.; Gonzalez-Parraga, P.; Martinez-Esparza, M.; Sentandreu, R.; Valentin, E.; Argueelles, J.C. Disruption of the Candida albicans ATC1 gene encoding a cell-linked acid trehalase decreases hypha formation and infectivity without affecting resistance to oxidative stress (2007), Microbiology, 153, 1372-1381.
[Sanchez-Fresneda 2009] Sanchez-Fresneda, R.; Gonzalez-Parraga, P.; Esteban, O.; Laforet, L.; Valentin, E.; Argueelles, J.C. On the biochemical classification of yeast trehalases: Candida albicans contains two enzymes with mixed features of neutral and acid trehalase activities (2009), Biochem. Biophys. Res. Commun., 383, 98-102.
[Tang 2008] Tang, B.; Chen, X.; Liu, Y.; Tian, H.; Liu, J.; Hu, J.; Xu, W.; Zhang, W. Characterization and expression patterns of a membrane-bound trehalase from Spodoptera exigua (2008), BMC Mol. Biol., 9, 51.
[Yoshida 2009] Yoshida, T.; Sakamoto, T. Water-stress induced trehalose accumulation and control of trehalase in the cyanobacterium Nostoc punctiforme IAM M-15 (2009), J. Gen. Appl. Microbiol., 55, 135-145.
[He 2009] He, S.; Bystricky, K.; Leon, S.; Francois, J.M.; Parrou, J.L. The Saccharomyces cerevisiae vacuolar acid trehalase is targeted at the cell surface for its physiological function (2009), FEBS J., 276, 5432-5446.
[Silva 2009] Silva, M.C.; Ribeiro, A.F.; Terra, W.R.; Ferreira, C. Sequencing of Spodoptera frugiperda midgut trehalases and demonstration of secretion of soluble trehalase by midgut columnar cells (2009), Insect Mol. Biol., 18, 769-784.
[Gu 2009] Gu, J.; Shao, Y.; Zhang, C.; Liu, Z.; Zhang, Y. Characterization of putative soluble and membrane-bound trehalases in a hemipteran insect, Nilaparvata lugens (2009), J. Insect Physiol., 55, 997-1002.
[Garre 2009b] Garre, E.; Matallana, E. The three trehalases Nth1p, Nth2p and Ath1p participate in the mobilization of intracellular trehalose required for recovery from saline stress in Saccharomyces cerevisiae (2009), Microbiology, 155, 3092-3099.
[Chen 2010] Chen, J.; Tang, B.; Chen, H.; Yao, Q.; Huang, X.; Chen, J.; Zhang, D.; Zhang, W. Different functions of the insect soluble and membrane-bound trehalase genes in chitin biosynthesis revealed by RNA interference (2010), PLoS ONE, 5, e10133.
[Kamei 2011] Kamei, Y.; Hasegawa, Y.; Niimi, T.; Yamashita, O.; Yaginuma, T. Trehalase-2 protein contributes to trehalase activity enhanced by diapause hormone in developing ovaries of the silkworm, Bombyx mori (2011), J. Insect Physiol., 57, 608-613.
[Santos 2012] Santos, R.; Alves-Bezerra, M.; Rosas-Oliveira, R.; Majerowicz, D.; Meyer-Fernandes, J.R.; Gondim, K.C. Gene identification and enzymatic properties of a membrane-bound trehalase from the ovary of Rhodnius prolixus (2012), Arch. Insect Biochem. Physiol., 81, 199-213.
[Zou 2013] Zou, Q.; Wei, P.; Xu, Q.; Zheng, H.Z.; Tang, B.; Wang, S.G. cDNA cloning and characterization of two trehalases from Spodoptera litura (Lepidoptera; Noctuidade) (2013), Genet. Mol. Res., 12, 901-915.
[Gomez 2013] Gomez, A.; Cardoso, C.; Genta, F.A.; Terra, W.R.; Ferreira, C. Active site characterization and molecular cloning of Tenebrio molitor midgut trehalase and comments on their insect homologs (2013), Insect Biochem. Mol. Biol., 43, 768-780.
[Kosciow 2014] Kosciow, K.; Zahid, N.; Schweiger, P.; Deppenmeier, U. Production of a periplasmic trehalase in Gluconobacter oxydans and growth on trehalose (2014), J. Biotechnol., 189C, 27-35.
[Barraza 2013] Barraza, A.; Sanchez, F. Trehalases: a neglected carbon metabolism regulator? (2013), Plant Signal. Behav., 8, e24778.
[Chen 2014] Chen, X.; Quan, Y.; Wang, H.; Luo, H. Trehalase regulates neuroepithelial stem cell maintenance and differentiation in the Drosophila optic lobe (2014), PLoS ONE, 9, e101433.
[Svanstroem 2013] Svanstroem, A.; Melin, P. Intracellular trehalase activity is required for development, germination and heat-stress resistance of Aspergillus niger conidia (2013), Res. Microbiol., 164, 91-99.
[Cardello 1994] Cardello, L.; Terenzi, H. F.; Jorge, J. A. A cytosolic trehalase from the thermophilic fungus Humicola grisea var. thermoidea (1994), Microbiology, 140, 1671-1677.
[Kadowaki 1996b] Kadowaki, M.K.; Polizeli, M.L.; Terenzi, H.F.; Jorge, J.A. Characterization of trehalase activities from the thermophilic fungus Scytalidium thermophilum (1996), Biochim. Biophys. Acta, 1291, 199-205 .
[Lucio-Eterovic 2005b] Lucio-Eterovic, A.K.; Jorge, J.A.; Polizeli, M.d.e. .L.; Terenzi, H.F. Biochemical characterisation of the trehalase of thermophilic fungi an enzyme with mixed properties of neutral and acid trehalase (2005), Biochim. Biophys. Acta, 1723, 201-207 .
[Maicas 2016] Maicas, S.; Guirao-Abad, J.; Argüelles, J. Yeast trehalases Two enzymes, one catalytic mission (2016), Biochim. Biophys. Acta, 1860, 2249-2254 .
[Drikic 2018] Drikic, M.; De Buck, J. Split trehalase as a versatile reporter for a wide range of biological analytes (2018), Biotechnol. Bioeng., 115, 1128-1136 .
[Adhav 2019] Adhav, A.; Harne, S.; Bhide, A.; Giri, A.; Gayathri, P.; Joshi, R. Mechanistic insights into enzymatic catalysis by trehalase from the insect gut endosymbiont Enterobacter cloacae (2019), FEBS J., 286, 1700-1716 .
[Huo 2018] Huo, D.; Jiang, X.; Wu, X.; Ren, C.; Yu, Z.; Liu, J.; Li, H.; Ruan, Y.; Wen, J.; Chen, T.; Hu, C. First echinoderm trehalase from a tropical sea cucumber (Holothuria leucospilota) Molecular cloning and mRNA expression in different tissues, embryonic and larval stages, and under a starvation challenge (2018), Gene, 665, 74-81 .
[Pavanelo 2018] Pavanelo, D.B.; Houle, S.; Matter, L.B.; Dozois, C.M.; Horn, F. The periplasmic trehalase affects type 1 fimbria production and virulence of extraintestinal pathogenic Escherichia coli strain MT78 (2018), Infect. Immun., 86, e00241-18 .
[Ai 2018a] Ai, D.; Cheng, S.; Chang, H.; Yang, T.; Wang, G.; Yu, C. Gene cloning, prokaryotic expression, and biochemical characterization of a soluble trehalase in Helicoverpa armigera Huebner (Lepidoptera Noctuidae) (2018), J. Insect Sci., 18, 22.
[Vanaporn 2017] Vanaporn, M.; Sarkar-Tyson, M.; Kovacs-Simon, A.; Ireland, P.M.; Pumirat, P.; Korbsrisate, S.; Titball, R.W.; Butt, A. Trehalase plays a role in macrophage colonization and virulence of Burkholderia pseudomallei in insect and mammalian hosts (2017), Virulence, 8, 30-40 .
[Ai 2018b] Ai, D.; Cheng, S.; Chang, H.; Yang, T.; Wang, G.; Yu, C. Gene cloning, prokaryotic expression, and biochemical characterization of a soluble trehalase in Helicoverpa armigera Huebner (Lepidoptera Noctuidae) (2018), J. Insect Sci., 18, 22 .
[Sakaguchi 2020] Sakaguchi, M. Diverse and common features of trehalases and their contributions to microbial trehalose metabolism (2020), Appl. Microbiol. Biotechnol., 104, 1837-1847.
[Van Ende 2021] Van Ende, M.; Timmermans, B.; Vanreppelen, G.; Siscar-Lewin, S.; Fischer, D.; Wijnants, S.; Romero, C.L.; Yazdani, S.; Rogiers, O.; Demuyser, L.; Van Zeebroeck, G.; Cen, Y.; Kuchler, K.; Brunke, S.; Van Dijck, P. The involvement of the Candida glabrata trehalase enzymes in stress resistance and gut colonization (2021), Virulence, 12, 329-345.